# GutR regulon

Organism: Streptococcus equi subsp. zooepidemicus MGCS10565
Source: RegPrecise 3
Regulator type: Transcription factor
Regulation mode: activator
Size: 6 genes in 1 operons
Method: comparative genomics reconstruction; positions are relative to the first gene's start codon

Regulated operons:
Operon gutF-gutR-gutM-gutC-gutB-gutA
  Site: AAAAAAG-(5)-CTTAATA at -74 (score 8.8)
  gutF (Sez_0204): Sorbitol-6-phosphate 2-dehydrogenase (EC 1.1.1.140)
  gutR (Sez_0205): Sorbitol utilization transcriptional regulator GutR, BglG family
  gutM (Sez_0206): Glucitol operon activator protein
  gutC (Sez_0207): Sorbitol-specific PTS, EIIC component (EC 2.7.1.69)
  gutB (Sez_0208): Sorbitol-specific PTS, EIIB component (EC 2.7.1.69)
  gutA (Sez_0209): Sorbitol-specific PTS, EIIA component (EC 2.7.1.69)

Biological process: Sorbitol utilization
Effector: HPr, phosphocarrier protein; GutB, sorbitol-specific PTS EIIB component
Regulator family: BglG
Regulator locus tag: Sez_0205
Regulog: GutR - Streptococcaceae
